# toluene-4-sulfonate,NADH:oxygen oxidoreductase (3,4-hydroxylating, sulfite-forming)
KEGG reaction R05294

Equation:
Toluene-4-sulfonate + Oxygen + NADH + H+ <=> 4-Methylcatechol + Sulfite + NAD+

Compounds:
NAD+ (C00003, C21H28N7O14P2)
NADH (C00004, C21H29N7O14P2)
Oxygen (C00007, O2)
H+ (C00080, H)
Sulfite (C00094, H2SO3)
Toluene-4-sulfonate (C06677, C7H8O3S)
4-Methylcatechol (C06730, C7H8O2)

Substrate-product pairs:
NAD+ / NADH (RC00001)
Toluene-4-sulfonate / 4-Methylcatechol (RC00570)

Pathways:
Toluene degradation (map00623)
Metabolic pathways (map01100)
Microbial metabolism in diverse environments (map01120)

Enzymes:
2-aminobenzenesulfonate 2,3-dioxygenase (EC 1.14.12.14)
(EC 1.14.12.-)

Orthologs:
2-aminobenzenesulfonate 2,3-dioxygenase subunit alpha (absAa, K15766)
2-aminobenzenesulfonate 2,3-dioxygenase subunit beta (absAb, K15767)
